Possible Homo sapiens genes, matched automatically to the figure's text: H1-5, H1-1, HSPB8, KPNA2, RC3H1, CBX8, H1-3, HM13

Caption: Additional structures are shown in .
Paper: Nature and nurture: Confluence of pathway determinism with metabolic and chemical serendipity diversifies Monascus azaphilone pigments. Wanping Chen, et al. Nat Prod Rep. ;36(4):561-572. PMC6470053, SF8
Pathway figure: Nature and nurture: Confluence of pathway determinism with metabolic and chemical serendipity diversifies Monascus azaphilone pigments
